RHEA:29551: UDP-alpha-D-glucose + H2O = alpha-D-galactose 1-phosphate + UMP + 2 H(+)

Participants:
- UDP-alpha-D-glucose [UDP-α-D-glucose(2−)]: CHEBI:58885; formula C15H22N2O17P2, charge -2; SMILES O=c1ccn([C@@H]2O[C@H](COP(=O)([O-])OP(=O)([O-])O[C@H]3O[C@H](CO)[C@@H](O)[C@H](O)[C@H]3O)[C@@H](O)[C@H]2O)c(=O)[nH]1
- H2O [water]: CHEBI:15377; formula H2O, charge 0; SMILES O
- alpha-D-galactose 1-phosphate [α-D-galactose 1-phosphate(2−)]: CHEBI:58336; formula C6H11O9P, charge -2; SMILES O=P([O-])([O-])O[C@H]1O[C@H](CO)[C@H](O)[C@H](O)[C@H]1O
- UMP [uridine 5'-monophosphate(2−)]: CHEBI:57865; formula C9H11N2O9P, charge -2; SMILES O=c1ccn([C@@H]2O[C@H](COP(=O)([O-])[O-])[C@@H](O)[C@H]2O)c(=O)[nH]1
- 2 x H(+) [hydron]: CHEBI:15378; formula H, charge 1; SMILES [H+]
Reaction SMILES (left to right): O=C1C=CN([C@@H]2O[C@H](COP(=O)([O-])OP(=O)([O-])O[C@H]3O[C@H](CO)[C@@H](O)[C@H](O)[C@H]3O)[C@@H](O)[C@H]2O)C(=O)N1.[H]O[H]>>O=P([O-])([O-])O[C@H]1O[C@H](CO)[C@H](O)[C@H](O)[C@H]1O.O=C1C=CN([C@@H]2O[C@H](COP(=O)([O-])[O-])[C@@H](O)[C@H]2O)C(=O)N1.[H+].[H+]
Status: approved, chemically balanced.

Literature: PMID:5337593
